LY 290042
Rattus norvegicus, Comparative Toxicogenomics Database, MeSH C549075

Interactions in context:
- LY 290042 inhibits the reaction [manganese chloride affects the localization of RELA protein] (PMID 22245093)
